YdcR regulon
Vibrio splendidus LGP32, RegPrecise 3

Regulator family: GntR/MocR
Regulator locus tag: VS_1691, VS_1814
Regulog: YdcR - Vibrionales
Regulator type: Transcription factor
Size: 4 genes in 3 operons
Method: comparative genomics reconstruction; positions are relative to the first gene's start codon

Regulated operons:
Operon VS_1813
  Site: AACTGTACGGACTGA-(9)-AACTGTACGCCTTCT at -92 (score 5.5)
  VS_1813: hypothetical protein
Operon COG0348
  Site: TTCTGTTCGCTATTT-(9)-AACTGTTATGACTTT at -246 (score 7.1)
  COG0348 (VS_3138): Polyferredoxin
Operon PF01654-PF02322
  Site: ATCTGTTCTGTTTTT-(9)-ATCTGTTCTAGTTTG at -112 (score 9.2)
  PF01654 (VS_1690): Cytochrome d ubiquinol oxidase subunit I (EC 1.10.3.-)
  PF02322 (VS_1689): Cytochrome d ubiquinol oxidase subunit II (EC 1.10.3.-)
